Epinephrine Action Pathway (SMP0000661, PW000638)

Organism: Homo sapiens
Category: Metabolite Pathway / Drug Action

Description:
Epinephrine can be derived from phenylalanine and tyrosine and it is an active sympathomimetic hormone that can be secreted from adrenal medulla. Epinephrine can stimulate alpha- and beta- adrenergic systems by binding on alpha-1 and beta-1 adrenergic receptors to make gastrointestinal relaxation, stimulates the heart, etc. Epinephrine can also be used to delay absorption of local anesthetics, constrict arterioles in skin and gut while dilating arterioles in leg muscles, increase glycogen hydrolysis to glucose in liver to raise up blood sugar level and breaking down lipids in adipocytes. Epinephrine can also play role as suppressive agent in immune system.

Steps:
1. Transport: 3 Sodium [Extracellular Space] + Calcium [Cytosol] => Calcium [Extracellular Space] + 3 Sodium [Cytosol]; transporter: Sodium/calcium exchanger 1 (SLC8A1)
2. Transport: Potassium [Cytosol] => Potassium [Extracellular Space]; transporter: Potassium channel subfamily K member 1 (KCNK1), ATP-sensitive inward rectifier potassium channel (IKATP) (KCNJ8, ABCC8, KCNJ11, ABCC9), Voltage-gated rapid delayed rectifying potassium channel (IKr) (KCNE2, KCNH2, ALG10B), Inward rectifier potassium channel (IK1) (KCNJ2, KCNJ4), Voltage-gated slow delayed rectifying potassium channel (IK5) (KCNQ1, KCNE1), Voltage-gated ultra rapid delayed rectifying potassium channel (DLG1, KCNA5), Voltage-gated rapidly activating transient outward delayed rectifying potassium channel (IKto) (KCNIP2, KCND3), Acetylcholine-activated potassium channel (IKACh) (KCNJ5, KCNJ3)
3. Transport: Sodium [Extracellular Space] + Potassium [Cytosol] => Sodium [Cytosol] + Potassium [Extracellular Space]; transporter: Potassium/sodium hyperpolarization-activated cyclic nucleotide-gated channel 4 (HCN4)
4. Transport: 3 Sodium [Cytosol] + 2 Potassium [Extracellular Space] => 3 Sodium [Extracellular Space] + 2 Potassium [Cytosol]; transporter: Sodium/potassium ATPase (ATP1B2, ATP1A1, ATP1B1, FXYD2, ATP1A4, ATP1A2, ATP1B3, ATP1A3)
5. Transport: Sodium [Extracellular Space] => Sodium [Cytosol]; transporter: Voltage-gated sodium channel (INa) (SCN5A, SNTB1, SNTB2, SNTA1)
6. Transport: Calcium [Extracellular Space] => Calcium [Cytosol]; transporter: Voltage-gated T-type calcium channel (ICaT) (CACNA1G, CACNA1H), Voltage-depenent L-type calcium channel (CACNA2D2, CACNB1, CACNA1C)
7. Transport: Calcium [Cytosol] => Calcium [sarcoplasmic reticulum]; transporter: Ryanodine receptor 2 (RYR2)
8. Adenosine triphosphate [Cardiomyocyte, Cytosol] + Water [Cardiomyocyte, Cytosol] + Calcium [Cardiomyocyte, Cytosol] => Adenosine diphosphate [Cardiomyocyte, Cytosol] + Phosphate [Cardiomyocyte, Cytosol] + Calcium [Cardiomyocyte, sarcoplasmic reticulum]; enzyme: Sarcoplasmic/endoplasmic reticulum calcium ATPase 2 (ATP2A2) in sarcoplasmic reticulum; EC 3.6.3.8
9. Troponin + Calcium => Calcium_Troponin; in Cytoplasm

Regulation:
Activation (+): Epinephrine; Epinephrine activation of Beta-1 adrenergic receptor; Beta-1 adrenergic receptor (ADRB1)
Activation (+): cAMP-dependent protein kinase catalytic subunit alpha (PRKACA) [Cytosol]; cAMP-dependent protein kinase type I-alpha regulatory subunit (PRKAR1A) [Cytosol]; G-protein signalling cascade; Beta-1 adrenergic receptor (ADRB1) [Cell Membrane]
Activation (+): cAMP-dependent protein kinase catalytic subunit alpha (PRKACA) [Cytosol]; cAMP-dependent protein kinase catalytic subunit alpha activates Voltage-depenent L-type calcium channel; Voltage-depenent L-type calcium channel (CACNA2D2, CACNA1C, CACNB1) [Cell Membrane]
Activation (+): cAMP-dependent protein kinase catalytic subunit alpha (PRKACA) [Cytosol]; cAMP-dependent protein kinase catalytic subunit alpha activates Ryanodine receptor 2; Ryanodine receptor 2 (RYR2) [sarcoplasmic reticulum]
Activation (+): Calcium [Cytosol]; Calcium activates Ryanodine receptor 2; Ryanodine receptor 2 (RYR2) [sarcoplasmic reticulum]
Activation (+): G-protein signalling cascade; Muscarinic acetylcholine receptor M2 (CHRM2) [Cell Membrane]; Acetylcholine-activated potassium channel (IKACh) (KCNJ5, KCNJ3)
Inhibition (-): Cardiac phospholamban inhibits Sarcoplasmic/endoplasmic reticulum calcium ATPase 2; Sarcoplasmic/endoplasmic reticulum calcium ATPase 2 (ATP2A2); Cardiac phospholamban (PLN) [sarcoplasmic reticulum]
[Calcium:Troponin] activates (+) Tropomyosin (TPM1, TPM2)

Linked pathways:
Epinephrine activation of Beta-1 adrenergic receptor; Muscle Contraction via Tropomyosin; G-protein signalling cascade; Cardiac phospholamban inhibits Sarcoplasmic/endoplasmic reticulum calcium ATPase 2; cAMP-dependent protein kinase catalytic subunit alpha activates Voltage-depenent L-type calcium channel; cAMP-dependent protein kinase catalytic subunit alpha activates Ryanodine receptor 2; Calcium activates Ryanodine receptor 2

Proteins:
Sodium/potassium-transporting ATPase subunit alpha-3 (ATP1A3, P13637); Ryanodine receptor 2 (RYR2, Q92736); ATP-binding cassette sub-family C member 8 (ABCC8, Q09428); Sodium channel protein type 5 subunit alpha (SCN5A, Q14524); ATPase, (Na+)/K+ transporting, beta 4 polypeptide (B7ZKV8); Sodium/potassium-transporting ATPase subunit gamma (FXYD2, P54710); Beta-1-syntrophin (SNTB1, Q13884); Troponin; ATP-binding cassette sub-family C member 9 (ABCC9, O60706); Sodium/potassium-transporting ATPase subunit beta-3 (ATP1B3, P54709); Potassium voltage-gated channel subfamily A member 5 (KCNA5, P22460); Disks large homolog 1 (DLG1, Q12959); Sarcoplasmic/endoplasmic reticulum calcium ATPase 2 (ATP2A2, P16615); Sodium/calcium exchanger 1 (SLC8A1, P32418); Inward rectifier potassium channel 2 (KCNJ2, P63252); Muscarinic acetylcholine receptor M2 (CHRM2, P08172); cAMP-dependent protein kinase catalytic subunit alpha (PRKACA, P17612); Sodium/potassium-transporting ATPase subunit beta-1 (ATP1B1, P05026); Sodium/potassium-transporting ATPase subunit beta-2 (ATP1B2, P14415); Voltage-dependent L-type calcium channel subunit alpha-1C (CACNA1C, Q13936); Potassium voltage-gated channel subfamily H member 2 (KCNH2, Q12809); Beta-2-syntrophin (SNTB2, Q13425); Alpha-1-syntrophin (SNTA1, Q13424); Potassium voltage-gated channel subfamily KQT member 1 (KCNQ1, P51787); Sodium/potassium-transporting ATPase subunit alpha-4 (ATP1A4, Q13733); Cardiac phospholamban (PLN, P26678); Potassium/sodium hyperpolarization-activated cyclic nucleotide-gated channel 4 (HCN4, Q9Y3Q4); Sodium/potassium-transporting ATPase subunit alpha-1 (ATP1A1, P05023); Voltage-dependent calcium channel subunit alpha-2/delta-2 (CACNA2D2, Q9NY47); Voltage-dependent T-type calcium channel subunit alpha-1G (CACNA1G, O43497); ATP-sensitive inward rectifier potassium channel 11 (KCNJ11, Q14654); Voltage-dependent T-type calcium channel subunit alpha-1H (CACNA1H, O95180); Voltage-dependent L-type calcium channel subunit beta-1 (CACNB1, Q02641); Beta-1 adrenergic receptor (ADRB1, P08588); cAMP-dependent protein kinase type I-alpha regulatory subunit (PRKAR1A, P10644); Potassium voltage-gated channel subfamily E member 1 (KCNE1, P15382); Kv channel-interacting protein 2 (KCNIP2, Q9NS61); Potassium voltage-gated channel subfamily E member 2 (KCNE2, Q9Y6J6); G protein-activated inward rectifier potassium channel 1 (KCNJ3, P48549); G protein-activated inward rectifier potassium channel 4 (KCNJ5, P48544); Inward rectifier potassium channel 4 (KCNJ4, P48050); Potassium voltage-gated channel subfamily D member 3 (KCND3, Q9UK17); Potassium channel subfamily K member 1 (KCNK1, O00180); Sodium/potassium-transporting ATPase subunit alpha-2 (ATP1A2, P50993); ATP-sensitive inward rectifier potassium channel 8 (KCNJ8, Q15842); Putative Dol-P-Glc:Glc(2)Man(9)GlcNAc(2)-PP-Dol alpha-1,2-glucosyltransferase (ALG10B, Q5I7T1); Tropomyosin beta chain (TPM2, P07951); Tropomyosin alpha-1 chain (TPM1, P09493)

Metabolites:
Adenosine diphosphate; Adenosine triphosphate; Calcium; Epinephrine; Phosphate; Potassium; Sodium; Water

References:
PMID 12717538, PMID 10454061, PMID 11752352, PMID 17622774, PMID 17541557, PMID 2825170, PMID 10477438, PMID 15164054, PMID 2430951, PMID 7536695, PMID 14702039, PMID 12953268